β-pyrazole-1-ylalanine biosynthesis

Source: MetaCyc pathway diagram

Identifier: PWY-4961

Processes:
1. A + propane-1,3-diamine => A(H2) + pyrazolidine + 2 H+
   catalysed by: pyrazole synthase (needs or is activated by FAD) (inhibited by Ca2+)
2. A + pyrazolidine => 2-pyrazoline + A(H2)
   catalysed by: pyrazole synthase (needs or is activated by FAD) (inhibited by Ca2+)
3. A + 2-pyrazoline => A(H2) + pyrazole
   catalysed by: pyrazole synthase (needs or is activated by FAD) (inhibited by Ca2+)
4. pyrazole + O-acetyl-L-serine => H+ + 3-(pyrazol-1-yl)-L-alanine + acetate
   catalysed by: β-pyrazole-1-ylalanine synthase (needs or is activated by PLP) (inhibited by hydroxylamine, potassium cyanide)
